Organism: Aliarcobacter butzleri (strain RM4018) (Arcobacter butzleri)

Sub-pathway: CO(2) and NH(3) from urea (urease route)
Step 1 of 1: Urease subunit beta, gene ureB (Abu_0807), UniProt A8ESZ8, EC 3.5.1.5
  urea + 2 H2O + H(+) = hydrogencarbonate + 2 NH4(+) [RHEA:20557]
  Cofactors: Ni cation
  Location: Cytoplasm
  Evidence for the pathway: by sequence model

Pathway: urea degradation (nitrogen metabolism) in Aliarcobacter butzleri (strain RM4018) (Arcobacter butzleri).
